Pathway figure: Schematic representation summarizing the results on ethanol-induced c-fos expression and its interaction with the ERK1/2 kinase signaling pathway in brain regions related to the extended amygdala (adapted from())
Paper: Neuroplasticity in brain reward circuitry following a history of ethanol dependence. Anita C. Hansson, et al. Eur J Neurosci. ;27(8):1912-1922. PMC2486413, F5
Possible Homo sapiens genes, matched automatically to the figure's text: DESI1, SLC35G1, OFC1, CEACAM5, CEACAM3, PSG2, MEA1

Caption: Schematic representation summarizing the results on ethanol-induced c-fos expression and its interaction with the ERK1/2 kinase signaling pathway in brain regions related to the extended amygdala (adapted from()). Only those regions are shown that react in non-dependent rats (left) with increased c-fos to an acute ethanol challenge. Under non-dependent conditions, ethanol-induced c-fos expression was generally not affected by MEK inhibition, with the exception of the MeA (red circles), and to a lesser extend the PVN. Post-dependent rats (right) show reduced c-fos induction in the prefrontal cortex (Cg, IL, OFC) and the PVN upon ethanol challenge (indicated by short bold arrows) compared to non-dependent controls which probably is a correlate of tolerance to the drug. UO126 markedly increased c-fos expression in OFC and AcbSh, key components of circuitry mediating positive drug reinforcement, demonstrating a recruitment of an ERK mediated inhibitory regulation in the post-dependent state. Thus, positive MEK/ERK-ethanol interactions are related to the central division and negative interactions to the medial division of the extended amygdala. Beside anatomical evidences of a division of the extended amygdala into a central- and medial part (; ) our results support the idea of a corresponding functional divisions, i.e. devaluation of ethanol as a reinforcer and tolerance to its aversive actions, respectively, which may both take part in the development of ethanol dependence. Brain regions anatomically or functionally related to the central or the medial divisions of the extended amygdala are colored in yellow or in blue, respectively, and their efferents/afferents are indicated as arrows with respective color. Black arrows indicate other connections between the regions. For abbreviations see , and for details on treatment, see Material and Methods. 1(), 2(), 3(), 4(), 5(), 6(), 7(), 8()
